Pathway figure: Molecular mechanisms of KRAS, PROTACs and The-05
Paper: Tumor microenvironment-activated ferritin nanovector enables enhanced tumor delivery of KRASG12C inhibitors and degraders. Annalisa Pia Abbinantefina, et al. Front Cell Dev Biol. 2026 Feb 25;14(NA). PMC12976860, F1

Caption: Molecular mechanisms of KRAS, PROTACs and The-05. (A) KRAS as a Molecular Switch and its Role in Cancer. KRAS functions as a guanosine diphosphate (GDP)/triphosphate (GTP) binary switch, which is mainly determined by regulatory guanine nucleotide exchange factors (GEFs) and GTPase-activating proteins (GAPs). KRAS controls important signal transduction from activated membrane receptors to intracellular molecules to nucleus, and particularly the PI3K-PDK1-AKT pathway, the RAF-MEK-ERK pathway, the PLC-PKC pathway and the RALGDS-RAL pathway. These pathways control cellular proliferation, survival, differentiation and angiogenesis. Mutated KRAS (in particular, KRAS mutations G12C, G12D and G12V) is permanently activated, and leads to uncontrolled signal transduction, uncontrolled cellular proliferation, survival, differentiation and angiogenesis, that lead to tumor development and metastasis. (B) Mechanism of action of a PROTAC. PROTACs are heterobifunctional molecules designed to induce the ubiquitination and subsequent degradation of specific proteins of interest (POIs). A PROTAC consists of three key components: a moiety that binds to an E3 ubiquitin ligase, a linker and a moiety that binds to the POI (a) PROTACs hijack the ubiquitin-proteasome system (UPS). The UPS is a highly conserved cellular mechanism for degrading proteins. It involves three main enzymes: Ubiquitin-activating enzyme (E1), Ubiquitin-conjugating enzyme (E2), and Ubiquitin ligase (E3). E1 activates free ubiquitin (Ub), which is then transferred to E2. E3 ligases are responsible for specifically recognizing substrates and facilitating the transfer of Ub from E2 to a lysine residue (Lys) on the substrate. Repeated ubiquitination forms a poly-ubiquitin chain, targeting the substrate for degradation by the 26S proteasome. PROTACs work by bringing the POI into close proximity with the E2-E3 complex (b) This trimeric complex formation facilitates the transfer of ubiquitins to the POI (c) The resulting poly-ubiquitinated POIs (d) are then rapidly degraded by the proteasome (e) A key feature of PROTACs is their catalytic, event-driven mechanism of action: a single PROTAC molecule can induce the degradation of multiple POI molecules, as it is released to bind another POI after inducing degradation. (C) Mechanism of Action of The-05 Nanocarrier. The The-05 polypeptide is engineered with an N-terminal shielding PASE moiety (blue), a matrix metalloprotease (MMP)-cleavable linker (green), and a C-terminal human ferritin heavy chain (HFt, orange). These components fold into a The-05 monomer. In the presence of the drug (either Adagrasib or the LC-2 PROTAC), and using a simple pH-dependent association-dissociation protocol, these monomers self-assemble into a shielded The-05 24-mer. The drug is encapsulated within the internal cavity of this stimuli-sensitive protein, which is then ready for administration. In vivo, within the tumor microenvironment (TME), the abundant MMPs cleave the PASE shield, leading to its release. The de-shielded The-05 is subsequently internalized by tumor cells via the highly expressed Transferrin Receptor 1 (TfR1, CD71). Once inside the tumor cell, the encapsulated drug is rapidly released, where it can then exert its inhibitory effect on KRAS
